Organism: Bacillus cereus (strain B4264)

Member: Lipoprotein signal peptidase, gene lspA (BCB4264_A3994), UniProt B7H6M9, EC 3.4.23.36
  Release of signal peptides from bacterial membrane prolipoproteins. Hydrolyzes -Xaa-Yaa-Zaa-|-(S,diacylglyceryl)Cys-, in which Xaa is hydrophobic (preferably Leu), and Yaa (Ala or Ser) and Zaa (Gly or Ala) have small, neutral side chains.
  Location: Cell membrane; Multi-pass membrane protein
  Evidence for the pathway: by sequence model

Pathway: lipoprotein biosynthesis (signal peptide cleavage) (protein modification) in Bacillus cereus (strain B4264).
